An enzyme

Reaction:
3-(4-hydroxy-3-prenylphenyl)pyruvate + O2 = 4-hydroxy-3-prenylmandelate + CO2

Reactions in KEGG:
3-Dimethylallyl-4-hydroxyphenylpyruvate + Oxygen <=> 3-Dimethylallyl-4-hydroxymandelic acid + CO2 (R06758)

Substrates:
3-(4-hydroxy-3-prenylphenyl)pyruvate; O2

Products:
4-hydroxy-3-prenylmandelate; CO2

Pathways:
Novobiocin biosynthesis (map00401)
Biosynthesis of secondary metabolites (map01110)

The enzyme described above: 4-hydroxy-3-prenylphenylpyruvate oxygenase
EC 1.13.11.83
Class: Oxidoreductases > Acting on single donors with incorporation of molecular oxygen (oxygenases) > With incorporation of two atoms of oxygen
Systematic name: 3-(4-hydroxy-3-prenylphenyl)pyruvate:oxygen 1,2-oxidoreductase (4-hydroxy-3-prenylmandelate-forming)
Also called: CloR

Comment:
Requires non-heme-iron(II). Isolated from the bacterium Streptomyces roseochromogenes DS 12976. A bifunctional enzyme involved in clorobiocin biosynthesis that also catalyses the activity of EC 1.13.12.23, 4-hydroxy-3-prenylbenzoate synthase.

Orthologs:
4-hydroxy-3-prenylphenylpyruvate oxygenase / 4-hydroxy-3-prenylbenzoate synthase (novR, cloR, K12708)

History:
EC 1.13.11.83 created 2017

References:
Pojer F et al. CloR, a bifunctional non-heme iron oxygenase involved in clorobiocin biosynthesis. J Biol Chem 278:30661-8 (2003) PMID:12777382
